# (Gal)4 (Glc)1
KEGG glycan G07121

Properties:
- Mass: 828.7
- Composition: (Gal)4 (Glc)1

Cross-references:
- CCSD
- GlyTouCan: G56978EC
- JCGGDB: JCGG-STR012969
